# The 4 TMS TMEM255 or Pfam FAM70 (TMEM255) Family (TC 9.B.200)

Transporter Classification Database family. Class 9: Incompletely Characterized Transport Systems; subclass 9.B: Putative transport proteins.

The members of this family have sizes of 241 - 349 aas and exhibit 4 TMSs in a 3 + 1 arrangement. They are found only in eukaryotes. They exhibit an N-terminal region that has limited sequence similarity with members of the IncA (TC# 9.B.159) Family. Human TMEM255B, may act as a serous (cystic) neoplasm (SCN) marker (Watase et al. 2021). Multidimensional comprehensive and integrated analysis of the potential function of TMEM25 in renal clear cell carcinoma with low expression status has been determined (Xi et al. 2024). At both the RNA and protein levels, TMEM25 displays a noteworthy downregulation in expression, which is consistently linked to an unfavorable prognosis. Receiver Operating Characteristic (ROC) curve analysis, univariate and multivariate Cox regression analyses confirmed the ability of TMEM25 to diagnose and determine prognosis in clear cell renal cell carcinoma (ccRCC). Its expression related closely with various immune cell types, immune checkpoints, immune inhibitors, and MHC molecules. Within ccRCC tissues, TMEM25 DNA methylation levels are observed to be elevated, and this upregulation is observed across various conditions. TMEM25 mutations also have an impact on the prognosis of ccRCC patients, and the results of drug sensitivity analyses are useful for clinical decision-making. Thus, TMEM25 in ccRCC could potentially function as a tumor suppressor gene, holding substantial promise as a novel biomarker for diagnosing, treating, and prognosticating ccRCC patients (Xi et al. 2024) .